MNXR200937: reaction in the MetaNetX namespace

Reaction: adenosine 3',5'-bisphosphate + S-(9Z-hexadecenoyl)-4'-phosphopantetheine + 2 H(+) = (9Z)-hexadecenoyl-CoA + H2O
Mass and charge balanced.
Compounds:
- adenosine 3',5'-bisphosphate (MNXM1103458; chebi:58343), C10H11N5O10P2, charge -4, SMILES NC1=NC=NC2=C1N=CN2[C@@H]1O[C@H](COP(=O)([O-])[O-])[C@@H](OP(=O)([O-])[O-])[C@H]1O
- S-(9Z-hexadecenoyl)-4'-phosphopantetheine (MNXM1129263; chebi:172388), C27H49N2O8PS, charge -2, SMILES CCCCCC/C=C\CCCCCCCC(=O)SCCNC(=O)CCNC(=O)[C@H](O)C(C)(C)COP(=O)([O-])[O-]
- H(+) (MNXM1; mnx:PROTON), H, charge 1, SMILES [H+]
- (9Z)-hexadecenoyl-CoA (MNXM1364251; chebi:61540), C37H60N7O17P3S, charge -4, SMILES CCCCCC/C=C\CCCCCCCC(=O)SCCNC(=O)CCNC(=O)[C@H](O)C(C)(C)COP(=O)([O-])OP(=O)([O-])OC[C@H]1O[C@@H](N2C=NC3=C2N=CN=C3N)[C@H](O)[C@@H]1OP(=O)([O-])[O-]
- H2O (WATER; mnx:WATER), H2O, charge 0, SMILES [H]O[H]

The same reaction in each source database:
- Rhea 67540: (9Z)-hexadecenoyl-CoA + H2O = S-(9Z-hexadecenoyl)-4'-phosphopantetheine + adenosine 3',5'-bisphosphate + 2 H(+)
